Regulon: dinJ regulon
Organism: Escherichia coli str. K-12 substr. MG1655
Source: Abasy Atlas
Regulator gene: b0226, antitoxin/DNA-binding transcriptional repressor DinJ

Activated targets (1):
- DinJ-YafQ: strong evidence
